Pathway figure: Bioactive form of thiamine is necessary for several cellular processes
Paper: Don’t seek, don’t find: The diagnostic challenge of Wernicke’s encephalopathy. Sara Kohnke, et al. Ann Clin Biochem. 2021 Jan;58(1):38-46. PMC7791272, F2

Caption: The bioactive form of thiamine is necessary for several cellular processes. TPP is the bioactive form of thiamine. It is a necessary cofactor in the pentose phosphate pathway, glycolysis and the TCA cycle. Additionally, it plays a role in maintaining equilibrium between pyruvate and lactate. TCA: tricarboxylic acid; TPP: thiamine pyrophosphate.
